AMP biosynthesis via salvage pathway in Haloarcula marismortui (strain ATCC 43049 / DSM 3752 / JCM 8966 / VKM B-1809) (Halobacterium marismortui)

Class: Purine metabolism

Sub-pathway: AMP from ADP
Step 1 of 1: Adenylate kinase, gene adk (rrnAC3346), UniProt Q5UXG8, EC 2.7.4.3
  AMP + ATP = 2 ADP [RHEA:12973]
  Location: Cytoplasm
  Function: Catalyzes the reversible transfer of the terminal phosphate group between ATP and AMP. Plays an important role in cellular energy homeostasis and in adenine nucleotide metabolism.
  Evidence for the pathway: by sequence model
